astemizole
Type: synthetic organic, approved drug

Targets:
- H1 receptor [HRH1] (antagonist, selective; pKi 8.5; human; PMID 12747773)
- Kv10.1 [KCNH1] (channel blocker; pIC50 6.7; human; PMID 15365094)
- Kv11.1 [KCNH2] (channel blocker, non-selective; pIC50 9.0; human; PMID 10376921)